Target: KRT10
Organism: Homo sapiens
Identifier: P13645
Protein name: Keratin, type I cytoskeletal 10

Regulation collected from pathway and interaction resources:
AKT1 (RAC-alpha serine/threonine-protein kinase) acts on KRT10 [HPRD, InnateDB, Lit-BM-17, PhosphoPoint; PMID 11585925]
PRKCZ (Protein kinase C zeta type) acts on KRT10 [HPRD, InnateDB, PhosphoPoint; PMID 11585925]
CEBPA (CCAAT/enhancer-binding protein alpha) induces transcription of KRT10 [ExTRI, NTNU.Curated; PMID 10588870]
FOXP3 (Forkhead box protein P3) regulates transcription of KRT10 [HTRIdb; PMID 20554955]
HOXA7 (Homeobox protein Hox-A7) induces transcription of KRT10 [SIGNOR, TRRUST, DoRothEA confidence D; PMID 11435435]
MED1 (Mediator of RNA polymerase II transcription subunit 1) induces transcription of KRT10 [GOA; PMID 17082781]
PAX6 (Paired box protein Pax-6) represses transcription of KRT10 [Pavlidis2021; PMID 27818314]
Binding partners, no direction known: KRT1 [HINT, IntAct; PMID 27595935, 31036554, 32226330]; SMAD3 [HPRD, SPIKE; PMID 15527767, 17145710]; TJP1 [DOMINO, SPIKE; PMID 16944923, 17145710]

Intercellular roles and location: ecm, extracellular, intracellular, secreted